Intraspecific variation of inducible tryptophan-derived indolic metabolites in B
Metabolomic analysis of a core collection of Brassica rapa and Brassica oleracea unveils unexpected chemical diversity with potential applications in chemical ecology and breeding. Pauline Le Boulch, et al. BMC Plant Biol. 2026;26(NA). PMC13032581, F8

Intraspecific variation of inducible tryptophan-derived indolic metabolites in B. rapa and B. oleracea leaves. This schematic representation was constructed based on knowledge gathered from Arabidopsis and Brassica models for (a) the auxin biosynthetic pathway [43, 44], (b) the indolic glucosinolate pathway [44], (c) Brassica phytoalexin biosynthesis, (d) raphanusamic acid biosynthesis [45, 46], and (e) the indole carboxylic acid and derivatives pathway [42]. Most of the genes shown have been characterized in Arabidopsis, except for those in pathway (c), which have been identified in Brassica rapa [28, 47]. Asterisks (*) indicate compounds induced by CuCl₂ in B. rapa (green) and/or B. oleracea (purple). Boxplots represent compound concentrations after CuCl₂ treatment, while boxplots for untreated samples are provided in Supplementary Figure E for comparison. All metabolite annotations are putative (level 2 confidence) based on MS/MS spectral data

Candidate Homo sapiens genes, from OCR of the figure and alias matching: MT3, MT1A
